# The Putative Beta Barrel Porin-4 (BBP4) Family (TC 1.B.67)

Transporter Classification Database family. Class 1: Channels/Pores; subclass 1.B: β-Barrel Porins. Superfamily: Outer Membrane Pore-forming Protein I (OMPP-I) Superfamily.

The BBP4 family consists of proteins retrieved with a single BLAST search with a single iteration using query protein 1.B.67.1.1. These proteins show similarity with many proteins in TC subclass 1.B. In fact, this family is a member of the large beta barrel porin superfamily. Most of them have N-terminal leader sequences that probably target them to the Sec translocon for export across the cytoplasmic membrane. There seems to be no functionally characterized member of this family as of 8/2013.